# Csk (C-terminal Src kinase)

Organism: Gallus gallus
Source: PhosphoSitePlus kinase-substrate dataset
Notation: residue and position, then seven residues on each side, with modifiable residues in lower case

Substrates (1):
- SRC (SRC proto-oncogene, non-receptor tyrosine kinase): Y527 FTSTEPQyQPGENL_ (in vivo, rat kinase)
